SEP-540 (cpd47597) in ModelSEED biochemistry

formula C17H24N5O13P, charge -2, mass 537.376; SMILES O=P([O-])([O-])OC[C@H]1O[C@H](n2cnc3c(N[C@H]4O[C@H]([C@@H](O)CO)[C@@H](O)[C@H](O)[C@@H]4O)ncnc32)[C@H](O)[C@@H]1O; InChIKey TULJXKVAMXJXOY-BBFIELPJSA-L

Synonyms: 6-N-(L-glycero-beta-D-manno-heptosyl)-adenosine 5'-monophosphoate

MetaCyc CPD-25573

Formed in:
- AMP + ADP-L-glycero-D-manno-heptose => ADP + H+ + SEP-540 (rxn59578)
Consumed in:
- H2O + SEP-540 <=> ribose-5-phosphate + SEP-328 (rxn59734)
- H2O + SEP-540 => Phosphate + SEP-460 (rxn60344)